Kinetic measurements of one enzymatic reaction
Cyprinus carpio: D-amino-acid oxidase (EC 1.4.3.3), Q6TGN2. Source: Catalytic and structural characteristics of carp hepatopancreas D-amino acid oxidase expressed in Escherichia coli (PMID 15694590).
  forward direction; tissue hepatopancreas; rate law Michaelis-Menten; recombinant; pH 8, 37 °C; Km(D-Valine) 0.000263 M, kcat 170 s^-1, kcat/Km(D-Valine) 6.48e+05 M^-1 s^-1, Vmax 0.004367 mol s^-1 g^-1
Rhodosporidium toruloides: D-amino-acid oxidase (EC 1.4.3.3), DAO1 (P80324). Source: Kinetic mechanism of D-amino acid oxidases from Rhodotorula gracilis and Trigonopsis variabilis (PMID 8100225).
  forward direction; rate law Sequential Bi Bi; pH 8.5; unknown(D-Valine) 0.0039 M, unknown(O2) 0.0008 M, kcat 28.8 s^-1
Sus scrofa: D-amino-acid oxidase (EC 1.4.3.3), DAO (P00371). Source: Effects of hydrogen bonds in association with flavin and substrate in flavoenzyme d-amino acid oxidase. The catalytic and structural roles of Gly313 and Thr317 (PMID 11754736).
  forward direction; tissue kidney; cofactor FAD; recombinant; pH 8.3, 25 °C; kcat 2.5 s^-1, Km(D-Valine) 0.00067 M, kcat/Km(D-Valine) 3700 M^-1 s^-1, concentration(FAD) 2e-05 M, concentration(O2) 0.00024 M
  forward direction; tissue kidney; cofactor FAD; concentration(O2) 0.00024 M, concentration(FAD) 2e-05 M, kcat/Km(D-Valine) 210 M^-1 s^-1, Km(D-Valine) 0.0043 M, kcat 0.9 s^-1
Sus scrofa: D-amino-acid oxidase (EC 1.4.3.3), DAO (P00371). Source: Engineering the substrate specificity of porcine kidney D-amino acid oxidase by mutagenesis of the active-site lid (PMID 16751595).
  forward direction; tissue kidney; recombinant; pH 8.3, 25 °C; kcat 2.5 s^-1, Km(D-Valine) 0.00063 M, concentration(unknown compound) 3.85e-05 M, concentration(O2) 0.00024 M
  forward direction; tissue kidney; kcat 1.05 s^-1, concentration(O2) 0.00024 M, concentration(Enzyme) 3.85e-05 M, Km(D-Valine) 0.0031 M
  forward direction; tissue kidney; kcat 0.75 s^-1, Km(D-Valine) 0.0037 M, concentration(O2) 0.00024 M, concentration(Enzyme) 3.85e-05 M
  forward direction; tissue kidney; kcat 0.25 s^-1, concentration(O2) 0.00024 M, Km(D-Valine) 0.0051 M, concentration(Enzyme) 3.85e-05 M
  forward direction; tissue kidney; kcat 0.4333 s^-1, Km(D-Valine) 0.022 M, concentration(Enzyme) 3.85e-05 M, concentration(O2) 0.00024 M
Trigonopsis variabilis: D-amino-acid oxidase (EC 1.4.3.3), DAO1 (Q99042). Source: Kinetic mechanism of D-amino acid oxidases from Rhodotorula gracilis and Trigonopsis variabilis (PMID 8100225).
  forward direction; rate law Sequential Bi Bi; pH 8.5; unknown(D-Valine) 0.0031 M, unknown(O2) 0.0007 M, kcat 42 s^-1

Reaction: H2O + O2 + D-Valine <-> NH3 + H2O2 + alpha-Ketovaline (SABIO-RK)
MetaNetX Reaction: MNXR133445